(2-(trimethylammonium)ethyl)methanethiosulfonate
Rattus norvegicus, Comparative Toxicogenomics Database, MeSH C109154

(2-(trimethylammonium)ethyl)methanethiosulfonate results in decreased activity of protein mutant form:
- Slc12a2 (PMID 12556450)
